Deoxyguanosine
Rattus norvegicus, Comparative Toxicogenomics Database, MeSH D003849

Effects on cell and tissue processes:
- [methylmercuric chloride affects purine nucleotide metabolic process] which results in increased abundance of Deoxyguanosine, in Feces (PMID 31918252)
